SBML model, repository sybila/bn-ck-analysis: Death Receptor Signaling

Publication: PMID 20221256

Cytokines such as TNF and FASL can trigger death or survival depending on cell lines and cellular conditions. The mechanistic details of how a cell chooses among these cell fates are still unclear. The understanding of these processes is important since they are altered in many diseases, including cancer and AIDS. Using a discrete modelling formalism, we present a mathematical model of cell fate decision recapitulating and integrating the most consistent facts extracted from the literature. This model provides a generic high-level view of the interplays between NFkappaB pro-survival pathway, RIP1-dependent necrosis, and the apoptosis pathway in response to death receptor-mediated signals. Wild type simulations demonstrate robust segregation of cellular responses to receptor engagement. Model simulations recapitulate documented phenotypes of protein knockdowns and enable the prediction of the effects of novel knockdowns. In silico experiments simulate the outcomes following ligand removal at different stages, and suggest experimental approaches to further validate and specialise the model for particular cell types. We also propose a reduced conceptual model implementing the logic of the decision process. This analysis gives specific predictions regarding cross-talks between the three pathways, as well as the transient role of RIP1 protein in necrosis, and confirms the phenotypes of novel perturbations. Our wild type and mutant simulations provide novel insights to restore apoptosis in defective cells. The model analysis expands our understanding of how cell fate decision is made. Moreover, our current model can be used to assess contradictory or controversial data from the literature. Ultimately, it constitutes a valuable reasoning tool to delineate novel experiments.

Compartments: extracellular; cytosol

Species
- FADD: symbol S_2; in extracellular; fixed. Fas (TNFRSF6)-associated via death domain [Homo sapiens(human)] Uniprot ID: Q13158
- FASL: symbol S_9; in extracellular; fixed. Fas ligand (TNF superfamily, member 6) UniProt Accession ID: P48023
- TNF: symbol S_16; in extracellular; fixed. tumor necrosis factor (TNF superfamily, member 2) UniProt Accession ID: P01375
- RIP1: symbol S_1; in cytosol; initial 0; levels 0-1. Receptor (TNFRSF)-interacting serine-threonine kinase 1 [Homo sapiens(human
- BAX: symbol S_3; in cytosol; initial 0; levels 0-1. BAX represents BAX (or BAK) activation by insertion into the outer membrane of mitochondria and oligomerization [1]. BCL2-associated X protein [
- NFkB: symbol S_4; in cytosol; initial 0; levels 0-1. Nuclear factor of kappa light polypeptide gene enhancer in B-cells 1 [Homo sapiens(human)] UniProt Accession ID: P19838
- MPT: symbol S_5; in cytosol; initial 0; levels 0-1. MPT represents the permeabilization of necrotic mitochondria [1].
- XIAP: symbol S_6; in cytosol; initial 0; levels 0-1. X-linked inhibitor of apoptosis [Homo sapiens (human)]
- CASP3: symbol S_7; in cytosol; initial 0; levels 0-1. Caspase 3, apoptosis-related cysteine peptidase [Homo sapiens
- SMAC: symbol S_8; in cytosol; initial 0; levels 0-1. Diablo, IAP-binding mitochondrial protein [Homo sapiens(human)]
- ATP: symbol S_10; in cytosol; initial 0; levels 0-1. Adenosine Triphosphate Pubchem ID: 5957
- MOMP: symbol S_11; in cytosol; initial 0; levels 0-1. Represents mitochondrial outer membrane permeabilisation [1].
- NonACD: symbol S_12; in cytosol; initial 0; levels 0-1. Represents Non-apoptotic Cell Death [1].
- cFLIP: symbol S_13; in cytosol; initial 0; levels 0-1. CASP8 and FADD-like apoptosis regulator [Homo sapiens(human)]
- ROS: symbol S_14; in cytosol; initial 0; levels 0-1. Represents reactive oxygen intermediaries/species.
- survival: symbol S_15; in cytosol; initial 0; levels 0-1. Represents cell survival [1].
- RIP1ub: symbol S_17; in cytosol; initial 0; levels 0-1. RIP1ub represents the K63-linked ubiquitin conjugation of RIP1 [1]. Receptor (TNFRSF)-interacting serine-threonine kinase 1 [Homo sapiens
- DISC-TNF: symbol S_18; in cytosol; initial 0; levels 0-1. DISC-TNF (TNF complex II) is a protein complex that acts as a signaling platform that assembles following TNFR1 engagement [1].
- IKK: symbol S_19; in cytosol; initial 0; levels 0-1. Inhibitor of kappa light polypeptide gene enhancer in B-cells, kinase beta [Homo sapiens(human)]
- RIP1k: symbol S_20; in cytosol; initial 0; levels 0-1. RIP1K represents to the kinase activity of RIP1 [1]. Receptor (TNFRSF)-interacting serine-threonine kinase 1 [Homo sapiens
- BCL2: symbol S_21; in cytosol; initial 0; levels 0-1. B-Cell CLL/lymphoma 2 UniProt ID: P10415 Gene Name: BCL2 Gene ID: 596
- Cyt_c: symbol S_22; in cytosol; initial 0; levels 0-1. Cyt_c represents the release of cytochrome c from the mitochondria [1]. Cytochrome c
- CASP8: symbol S_23; in cytosol; initial 0; levels 0-1. Caspase 8, apoptosis-related cysteine peptidase [Homo sapiens
- DISC-FAS: symbol S_24; in cytosol; initial 0; levels 0-1. DISC-FAS is a protein complex that acts as a signaling platform [1].
- apoptosome: symbol S_25; in cytosol; initial 0; levels 0-1. Represents the apoptosome, an multimeric protein complex that mediates the activation of apoptosis [1,2].
- TNFR: symbol S_26; in cytosol; initial 0; levels 0-1. TNFR represents the engagement of TNF receptor by TNF [1]. Tumor necrosis factor receptor superfamily, member 1A [Homo sapiens
- apoptosis: symbol S_27; in cytosol; initial 0; levels 0-1. Represents the cell event: apoptosis [1, 2].
- cIAP: symbol S_28; in cytosol; initial 0; levels 0-1. cIAP stands for cIAP1 or cIAP2 [1]. Baculoviral IAP repeat containing 3 [Homo sapiens

Logical rules
- RIP1: level 1 if S_24 = 1 and not (S_23 = 1) or S_26 = 1 and not (S_23 = 1); otherwise 0
   inputs: TNFR (activates), DISC-FAS (activates), CASP8 (inhibits)
   RIP1 can be activated by TNFR or DISC-FAS, but is deactivated by CASP8 [1].
- BAX: level 1 if S_23 = 1 and not (S_21 = 1); otherwise 0
   inputs: BCL2 (inhibits), CASP8 (activates)
   Casp8 activates Bax, while BCL2 inhibits BAX and is dominant over the activity of Casp8 [1].
- NFkB: level 1 if S_19 = 1 and not (S_7 = 1); otherwise 0
   inputs: CASP3 (inhibits), IKK (activates)
   IKK activates NFkB, while CASP3 deactivates NFkB and is dominant over IKK [1].
- MPT: level 1 if S_14 = 1 and not (S_21 = 1); otherwise 0
   inputs: BCL2 (inhibits), ROS (activates)
   MPT is activated by ROS and deactivated by BCL2. BCL2 is dominant over ROS [1].
- XIAP: level 1 if S_4 = 1 and not (S_8 = 1); otherwise 0
   inputs: SMAC (inhibits), NFkB (activates)
   NFkB activates XIAP, while SMAC inhibits XIAP and is dominant over NFkB [1].
- CASP3: level 1 if S_25 = 1 and not (S_6 = 1); otherwise 0
   inputs: apoptosome (activates), XIAP (inhibits)
   The apoptosome activates CASP3 and XIAP deactivates CASP3 and is dominant over the activity of apoptosome [1].
- SMAC: level 1 if S_11 = 1; otherwise 0
   inputs: MOMP (activates)
   MOMP activates SMAC [1].
- ATP: level 1 if not (S_5 = 1); otherwise 0
   inputs: MPT (inhibits)
   MPT deactivates ATP [1].
- MOMP: level 1 if S_5 = 1 or S_3 = 1; otherwise 0
   inputs: MPT (activates), BAX (activates)
   MOMPcan be activated by either BAX or MPT [1].
- NonACD: level 1 if not (S_10 = 1) or not (S_10 = 1); otherwise 0
   inputs: ATP (inhibits)
   NonACD is activate in the absence of ATP [1].
- cFLIP: level 1 if S_4 = 1; otherwise 0
   inputs: NFkB (activates)
   NFkB activates cFLIP [1].
- ROS: level 1 if S_5 = 1 and not (S_4 = 1) or S_20 = 1 and not (S_4 = 1); otherwise 0
   inputs: MPT (activates), RIP1k (activates), NFkB (inhibits)
   MPT and RIP1k can each activate ROS, while NFkB inhibits ROS and is dominant over both activators [1].
- survival: level 1 if S_4 = 1; otherwise 0
   inputs: NFkB (activates)
   NFkB activates survival [1].
- RIP1ub: level 1 if S_28 = 1 and S_1 = 1; otherwise 0
   inputs: RIP1 (activates), cIAP (activates)
   RIP1 and cIAP are both required for activation of RIP1ub [1].
- DISC-TNF: level 1 if S_26 = 1 and S_2 = 1; otherwise 0
   inputs: TNFR (activates), FADD (activates)
   FADD and TNFR must both be active to form DISC-TNF [1,2].
- IKK: level 1 if S_17 = 1; otherwise 0
   inputs: RIP1ub (activates)
   RIP1ub activates IKK [1].
- RIP1k: level 1 if S_1 = 1; otherwise 0
   inputs: RIP1 (activates)
    RIP1 activates RIP1k [1,2].
- BCL2: level 1 if S_4 = 1; otherwise 0
   inputs: NFkB (activates)
   NFkB activated BCL2 [1].
- Cyt_c: level 1 if S_11 = 1; otherwise 0
   inputs: MOMP (activates)
   MOMP activates Cyt_c [1].
- CASP8: level 1 if S_18 = 1 and not (S_13 = 1) or S_24 = 1 and not (S_13 = 1) or S_7 = 1 and not (S_13 = 1); otherwise 0
   inputs: CASP3 (activates), DISC-FAS (activates), cFLIP (inhibits), DISC-TNF (activates)
   CASP3, DISC-FAS and DISC-TNF are each independent activators of CASP8. cFLIP is a negative regulator of CASP8 and is dominant over all positive regulators [1].
- DISC-FAS: level 1 if S_9 = 1 and S_2 = 1; otherwise 0
   inputs: FADD (activates), FASL (activates)
   FADD and FASL activate DISC-FAS [1,2].
- apoptosome: level 1 if S_22 = 1 and S_10 = 1 and not (S_6 = 1); otherwise 0
   inputs: Cyt_c (activates), ATP (activates), XIAP (inhibits)
   Cyt_c and ATP are bother required for the activation of the apoptosome. XIAP is a negative regulator of the apoptosome and is dominant over both positive regulators [1].
- TNFR: level 1 if S_16 = 1; otherwise 0
   inputs: TNF (activates)
   TNF binds its receptor and activates it [1].
- apoptosis: level 1 if S_7 = 1; otherwise 0
   inputs: CASP3 (activates)
   Casp3 activates apoptosis [1,2,3].
- cIAP: level 1 if S_4 = 1 and not (S_8 = 1) or S_28 = 1 and not (S_8 = 1); otherwise 0
   inputs: SMAC (inhibits), NFkB (activates), cIAP (activates)
   NFkB and cIAP activate cIAP. SMAC deactivates cIAP and is dominant over both activators [1].